Organism: Bacillus thuringiensis subsp. konkukian (strain 97-27)

Sub-pathway: L-valine from pyruvate
Step 2 of 4: Ketol-acid reductoisomerase (NADP(+)) 1, gene ilvC1 (BT9727_1283), UniProt Q6HLF4, EC 1.1.1.86
  (2R)-2,3-dihydroxy-3-methylbutanoate + NADP(+) = (2S)-2-acetolactate + NADPH + H(+) [RHEA:22068]
  (2R,3R)-2,3-dihydroxy-3-methylpentanoate + NADP(+) = (S)-2-ethyl-2-hydroxy-3-oxobutanoate + NADPH + H(+) [RHEA:13493]
  Cofactors: Mg(2+)
  Evidence for the pathway: by sequence model
Step 2 of 4: Ketol-acid reductoisomerase (NADP(+)) 2, gene ilvC2 (BT9727_1693), UniProt Q6HKA1, EC 1.1.1.86
  (2R)-2,3-dihydroxy-3-methylbutanoate + NADP(+) = (2S)-2-acetolactate + NADPH + H(+) [RHEA:22068]
  (2R,3R)-2,3-dihydroxy-3-methylpentanoate + NADP(+) = (S)-2-ethyl-2-hydroxy-3-oxobutanoate + NADPH + H(+) [RHEA:13493]
  Cofactors: Mg(2+)
  Evidence for the pathway: by sequence model
Step 3 of 4: Dihydroxy-acid dehydratase, gene ilvD (BT9727_1694), UniProt Q6HKA0, EC 4.2.1.9
  (2R)-2,3-dihydroxy-3-methylbutanoate => 3-methyl-2-oxobutanoate + H2O [RHEA:24809]
  (2R,3R)-2,3-dihydroxy-3-methylpentanoate => (S)-3-methyl-2-oxopentanoate + H2O [RHEA:27694]
  Cofactors: [2Fe-2S] cluster, Mg(2+)
  Function: Functions in the biosynthesis of branched-chain amino acids. Catalyzes the dehydration of (2R,3R)-2,3-dihydroxy-3-methylpentanoate (2,3-dihydroxy-3-methylvalerate) into 2-oxo-3-methylpentanoate (2-oxo-3-methylvalerate) and of (2R)-2,3-dihydroxy-3-methylbutanoate (2,3-dihydroxyisovalerate) into 2-oxo-3-methylbutanoate (2-oxoisovalerate), the penultimate precursor to L-isoleucine and L-valine, respectively.
  Evidence for the pathway: by sequence model

Pathway: L-valine biosynthesis (amino-acid biosynthesis) in Bacillus thuringiensis subsp. konkukian (strain 97-27).
